Reaction catalysed:
- [phosphate](n) + GTP = [phosphate](n+1) + GDP
Rhea reactions: [phosphate](n) + GTP = [phosphate](n+1) + GDP (RHEA:55412)
Cofactors recorded on its proteins: Mg(2+) (1), Mn(2+) (1)

Swiss-Prot proteins (1 in 1 organisms):
- Pseudomonas aeruginosa (strain ATCC 15692 / DSM 22644 / CIP 104116 / JCM 14847 / LMG 12228 / 1C / PRS 101 / PAO1): ppk2 (Q9I6Z1)

This is EC 2.7.4.34, GDP-polyphosphate phosphotransferase.
Other names: polyphosphate kinase 2
Class: Transferases (EC 2.-.-.-) > Transferring phosphorus-containing groups (EC 2.7.-.-) > Phosphotransferases with a phosphate group as acceptor (EC 2.7.4.-)
Comments:
- Polyphosphate kinase 2, characterized from the bacterium Pseudomonas aeruginosa, uses inorganic polyphosphate as a donor to convert GDP to GTP.
- The enzyme can also act on ADP (cf. EC 2.7.4.1), but with lower activity.
- The enzyme has only a trivial activity in the opposite direction (synthesizing polyphosphate from GTP).
- The GTP that is produced is believed to be consumed by EC 2.7.7.13.
